Regulon: FlpA regulon
Organism: Lactobacillus plantarum WCFS1
Source: RegPrecise 3
Regulator type: Transcription factor
Regulation mode: activator (repressor)
Size: 5 genes in 4 operons
Method: comparative genomics reconstruction; positions are relative to the first gene's start codon
Biological process: Heavy metal resistance
Effector: Oxygen
Regulator family: CRP
Regulator locus tag: lp_3444, lp_1442
Regulog: FlpA - Lactobacillaceae

Regulated operons:
- cadA. Site: AACTTGACGCCTATCAAGTT at -78 (score 6.1). Genes: cadA (lp_3435): Lead, cadmium, zinc and mercury transporting ATPase (EC:3.6.3.-).
- copZ-dps. Site: TTCTTGACGGCCGTCAAGTT at -75 (score 6). Genes: copZ (lp_3442): Copper chaperone; dps (lp_3441): Non-specific DNA-binding protein Dps / Iron-binding ferritin-like antioxidant protein / Ferroxidase (EC 1.16.3.1).
- flpA. Site: AAATTGACATAAATCAAGAA at -31 (score 5.3). Genes: flpA (lp_1442): Heavy metal resistance transcriptional regulator FlpA, Crp family.
- flpA. Site: AACTTGACGGCCGTCAAGAA at -142 (score 6). Genes: flpA (lp_3444): Heavy metal resistance transcriptional regulator FlpA, Crp family.
